2,4,5,2',5'-pentachlorobiphenyl (part 15 of 17)
Mus musculus, Comparative Toxicogenomics Database, MeSH C009828

- [2,4,4'-trichlorobiphenyl co-treated with 2,5,2',5'-tetrachlorobiphenyl co-treated with 2,4,5,2',5'-pentachlorobiphenyl co-treated with 2,2',3',4,4',5-hexachlorobiphenyl co-treated with 2,4,5,2',4',5'-hexachlorobiphenyl co-treated with PCB 180] results in increased expression of SPDL1 mRNA (PMID 25510870)
- [2,4,4'-trichlorobiphenyl co-treated with 2,5,2',5'-tetrachlorobiphenyl co-treated with 2,4,5,2',5'-pentachlorobiphenyl co-treated with 2,2',3',4,4',5-hexachlorobiphenyl co-treated with 2,4,5,2',4',5'-hexachlorobiphenyl co-treated with PCB 180] results in increased expression of SPEER4C1 mRNA (PMID 25510870)
- [2,4,4'-trichlorobiphenyl co-treated with 2,5,2',5'-tetrachlorobiphenyl co-treated with 2,4,5,2',5'-pentachlorobiphenyl co-treated with 2,2',3',4,4',5-hexachlorobiphenyl co-treated with 2,4,5,2',4',5'-hexachlorobiphenyl co-treated with PCB 180] results in increased expression of SPIN1 mRNA (PMID 25510870)
- [2,4,4'-trichlorobiphenyl co-treated with 2,5,2',5'-tetrachlorobiphenyl co-treated with 2,4,5,2',5'-pentachlorobiphenyl co-treated with 2,2',3',4,4',5-hexachlorobiphenyl co-treated with 2,4,5,2',4',5'-hexachlorobiphenyl co-treated with PCB 180] results in decreased expression of SPINT1 mRNA (PMID 25510870)
- [2,4,4'-trichlorobiphenyl co-treated with 2,5,2',5'-tetrachlorobiphenyl co-treated with 2,4,5,2',5'-pentachlorobiphenyl co-treated with 2,2',3',4,4',5-hexachlorobiphenyl co-treated with 2,4,5,2',4',5'-hexachlorobiphenyl co-treated with PCB 180] results in decreased expression of SPINT3 mRNA (PMID 25510870)
- [2,4,4'-trichlorobiphenyl co-treated with 2,5,2',5'-tetrachlorobiphenyl co-treated with 2,4,5,2',5'-pentachlorobiphenyl co-treated with 2,2',3',4,4',5-hexachlorobiphenyl co-treated with 2,4,5,2',4',5'-hexachlorobiphenyl co-treated with PCB 180] results in decreased expression of SPINT4 mRNA (PMID 25510870)
- [2,4,4'-trichlorobiphenyl co-treated with 2,5,2',5'-tetrachlorobiphenyl co-treated with 2,4,5,2',5'-pentachlorobiphenyl co-treated with 2,2',3',4,4',5-hexachlorobiphenyl co-treated with 2,4,5,2',4',5'-hexachlorobiphenyl co-treated with PCB 180] results in decreased expression of SPOCK1 mRNA (PMID 25510870)
- [2,4,4'-trichlorobiphenyl co-treated with 2,5,2',5'-tetrachlorobiphenyl co-treated with 2,4,5,2',5'-pentachlorobiphenyl co-treated with 2,2',3',4,4',5-hexachlorobiphenyl co-treated with 2,4,5,2',4',5'-hexachlorobiphenyl co-treated with PCB 180] results in decreased expression of SPOCK3 mRNA (PMID 25510870)
- [2,4,4'-trichlorobiphenyl co-treated with 2,5,2',5'-tetrachlorobiphenyl co-treated with 2,4,5,2',5'-pentachlorobiphenyl co-treated with 2,2',3',4,4',5-hexachlorobiphenyl co-treated with 2,4,5,2',4',5'-hexachlorobiphenyl co-treated with PCB 180] results in decreased expression of SPON1 mRNA (PMID 25510870)
- [2,4,4'-trichlorobiphenyl co-treated with 2,5,2',5'-tetrachlorobiphenyl co-treated with 2,4,5,2',5'-pentachlorobiphenyl co-treated with 2,2',3',4,4',5-hexachlorobiphenyl co-treated with 2,4,5,2',4',5'-hexachlorobiphenyl co-treated with PCB 180] results in decreased expression of SPOP mRNA (PMID 25510870)
- [2,4,4'-trichlorobiphenyl co-treated with 2,5,2',5'-tetrachlorobiphenyl co-treated with 2,4,5,2',5'-pentachlorobiphenyl co-treated with 2,2',3',4,4',5-hexachlorobiphenyl co-treated with 2,4,5,2',4',5'-hexachlorobiphenyl co-treated with PCB 180] results in decreased expression of SPRR2F mRNA (PMID 25510870)
- [2,4,4'-trichlorobiphenyl co-treated with 2,5,2',5'-tetrachlorobiphenyl co-treated with 2,4,5,2',5'-pentachlorobiphenyl co-treated with 2,2',3',4,4',5-hexachlorobiphenyl co-treated with 2,4,5,2',4',5'-hexachlorobiphenyl co-treated with PCB 180] results in decreased expression of SPRR2J-PS mRNA (PMID 25510870)
- [2,4,4'-trichlorobiphenyl co-treated with 2,5,2',5'-tetrachlorobiphenyl co-treated with 2,4,5,2',5'-pentachlorobiphenyl co-treated with 2,2',3',4,4',5-hexachlorobiphenyl co-treated with 2,4,5,2',4',5'-hexachlorobiphenyl co-treated with PCB 180] results in increased expression of SPTA1 mRNA (PMID 25510870)
- [2,4,4'-trichlorobiphenyl co-treated with 2,5,2',5'-tetrachlorobiphenyl co-treated with 2,4,5,2',5'-pentachlorobiphenyl co-treated with 2,2',3',4,4',5-hexachlorobiphenyl co-treated with 2,4,5,2',4',5'-hexachlorobiphenyl co-treated with PCB 180] results in decreased expression of SPTLC3 mRNA (PMID 25510870)
- [2,4,4'-trichlorobiphenyl co-treated with 2,5,2',5'-tetrachlorobiphenyl co-treated with 2,4,5,2',5'-pentachlorobiphenyl co-treated with 2,2',3',4,4',5-hexachlorobiphenyl co-treated with 2,4,5,2',4',5'-hexachlorobiphenyl co-treated with PCB 180] results in decreased expression of SRGAP2 mRNA (PMID 25510870)
- [2,4,4'-trichlorobiphenyl co-treated with 2,5,2',5'-tetrachlorobiphenyl co-treated with 2,4,5,2',5'-pentachlorobiphenyl co-treated with 2,2',3',4,4',5-hexachlorobiphenyl co-treated with 2,4,5,2',4',5'-hexachlorobiphenyl co-treated with PCB 180] results in increased expression of SRRM4 mRNA (PMID 25510870)
- [2,4,4'-trichlorobiphenyl co-treated with 2,5,2',5'-tetrachlorobiphenyl co-treated with 2,4,5,2',5'-pentachlorobiphenyl co-treated with 2,2',3',4,4',5-hexachlorobiphenyl co-treated with 2,4,5,2',4',5'-hexachlorobiphenyl co-treated with PCB 180] results in increased expression of SRSF6 mRNA (PMID 25510870)
- [2,4,4'-trichlorobiphenyl co-treated with 2,5,2',5'-tetrachlorobiphenyl co-treated with 2,4,5,2',5'-pentachlorobiphenyl co-treated with 2,2',3',4,4',5-hexachlorobiphenyl co-treated with 2,4,5,2',4',5'-hexachlorobiphenyl co-treated with PCB 180] results in decreased expression of SSTR3 mRNA (PMID 25510870)
- [2,4,4'-trichlorobiphenyl co-treated with 2,5,2',5'-tetrachlorobiphenyl co-treated with 2,4,5,2',5'-pentachlorobiphenyl co-treated with 2,2',3',4,4',5-hexachlorobiphenyl co-treated with 2,4,5,2',4',5'-hexachlorobiphenyl co-treated with PCB 180] results in increased expression of ST6GAL1 mRNA (PMID 25510870)
- [2,4,4'-trichlorobiphenyl co-treated with 2,5,2',5'-tetrachlorobiphenyl co-treated with 2,4,5,2',5'-pentachlorobiphenyl co-treated with 2,2',3',4,4',5-hexachlorobiphenyl co-treated with 2,4,5,2',4',5'-hexachlorobiphenyl co-treated with PCB 180] results in decreased expression of ST6GALNAC6 mRNA (PMID 25510870)
- [2,4,4'-trichlorobiphenyl co-treated with 2,5,2',5'-tetrachlorobiphenyl co-treated with 2,4,5,2',5'-pentachlorobiphenyl co-treated with 2,2',3',4,4',5-hexachlorobiphenyl co-treated with 2,4,5,2',4',5'-hexachlorobiphenyl co-treated with PCB 180] results in increased expression of ST8SIA2 mRNA (PMID 25510870)
- [2,4,4'-trichlorobiphenyl co-treated with 2,5,2',5'-tetrachlorobiphenyl co-treated with 2,4,5,2',5'-pentachlorobiphenyl co-treated with 2,2',3',4,4',5-hexachlorobiphenyl co-treated with 2,4,5,2',4',5'-hexachlorobiphenyl co-treated with PCB 180] results in decreased expression of ST8SIA5 mRNA (PMID 25510870)
- [2,4,4'-trichlorobiphenyl co-treated with 2,5,2',5'-tetrachlorobiphenyl co-treated with 2,4,5,2',5'-pentachlorobiphenyl co-treated with 2,2',3',4,4',5-hexachlorobiphenyl co-treated with 2,4,5,2',4',5'-hexachlorobiphenyl co-treated with PCB 180] results in increased expression of STAB2 mRNA (PMID 25510870)
- [2,4,5,2',5'-pentachlorobiphenyl co-treated with 2,4,5,2',4',5'-hexachlorobiphenyl co-treated with PCB 180] results in decreased phosphorylation of STAT3 protein (PMID 24978599)
- [2,4,4'-trichlorobiphenyl co-treated with 2,5,2',5'-tetrachlorobiphenyl co-treated with 2,4,5,2',5'-pentachlorobiphenyl co-treated with 2,2',3',4,4',5-hexachlorobiphenyl co-treated with 2,4,5,2',4',5'-hexachlorobiphenyl co-treated with PCB 180] results in increased expression of STIL mRNA (PMID 25510870)
- [2,4,4'-trichlorobiphenyl co-treated with 2,5,2',5'-tetrachlorobiphenyl co-treated with 2,4,5,2',5'-pentachlorobiphenyl co-treated with 2,2',3',4,4',5-hexachlorobiphenyl co-treated with 2,4,5,2',4',5'-hexachlorobiphenyl co-treated with PCB 180] results in decreased expression of STK35 mRNA (PMID 25510870)
- [2,4,4'-trichlorobiphenyl co-treated with 2,5,2',5'-tetrachlorobiphenyl co-treated with 2,4,5,2',5'-pentachlorobiphenyl co-treated with 2,2',3',4,4',5-hexachlorobiphenyl co-treated with 2,4,5,2',4',5'-hexachlorobiphenyl co-treated with PCB 180] results in increased expression of STK38 mRNA (PMID 25510870)
- [2,4,4'-trichlorobiphenyl co-treated with 2,5,2',5'-tetrachlorobiphenyl co-treated with 2,4,5,2',5'-pentachlorobiphenyl co-treated with 2,2',3',4,4',5-hexachlorobiphenyl co-treated with 2,4,5,2',4',5'-hexachlorobiphenyl co-treated with PCB 180] results in decreased expression of STRIP2 mRNA (PMID 25510870)
- [2,4,4'-trichlorobiphenyl co-treated with 2,5,2',5'-tetrachlorobiphenyl co-treated with 2,4,5,2',5'-pentachlorobiphenyl co-treated with 2,2',3',4,4',5-hexachlorobiphenyl co-treated with 2,4,5,2',4',5'-hexachlorobiphenyl co-treated with PCB 180] results in decreased expression of STX1B mRNA (PMID 25510870)
- [2,4,4'-trichlorobiphenyl co-treated with 2,5,2',5'-tetrachlorobiphenyl co-treated with 2,4,5,2',5'-pentachlorobiphenyl co-treated with 2,2',3',4,4',5-hexachlorobiphenyl co-treated with 2,4,5,2',4',5'-hexachlorobiphenyl co-treated with PCB 180] results in decreased expression of STXBP5L mRNA (PMID 25510870)
- [2,4,4'-trichlorobiphenyl co-treated with 2,5,2',5'-tetrachlorobiphenyl co-treated with 2,4,5,2',5'-pentachlorobiphenyl co-treated with 2,2',3',4,4',5-hexachlorobiphenyl co-treated with 2,4,5,2',4',5'-hexachlorobiphenyl co-treated with PCB 180] results in decreased expression of SULT2B1 mRNA (PMID 25510870)
- [2,4,4'-trichlorobiphenyl co-treated with 2,5,2',5'-tetrachlorobiphenyl co-treated with 2,4,5,2',5'-pentachlorobiphenyl co-treated with 2,2',3',4,4',5-hexachlorobiphenyl co-treated with 2,4,5,2',4',5'-hexachlorobiphenyl co-treated with PCB 180] results in increased expression of SUPT20 mRNA (PMID 25510870)
- [2,4,4'-trichlorobiphenyl co-treated with 2,5,2',5'-tetrachlorobiphenyl co-treated with 2,4,5,2',5'-pentachlorobiphenyl co-treated with 2,2',3',4,4',5-hexachlorobiphenyl co-treated with 2,4,5,2',4',5'-hexachlorobiphenyl co-treated with PCB 180] results in decreased expression of SUSD4 mRNA (PMID 25510870)
- [2,4,4'-trichlorobiphenyl co-treated with 2,5,2',5'-tetrachlorobiphenyl co-treated with 2,4,5,2',5'-pentachlorobiphenyl co-treated with 2,2',3',4,4',5-hexachlorobiphenyl co-treated with 2,4,5,2',4',5'-hexachlorobiphenyl co-treated with PCB 180] results in decreased expression of SV2C mRNA (PMID 25510870)
- [2,4,4'-trichlorobiphenyl co-treated with 2,5,2',5'-tetrachlorobiphenyl co-treated with 2,4,5,2',5'-pentachlorobiphenyl co-treated with 2,2',3',4,4',5-hexachlorobiphenyl co-treated with 2,4,5,2',4',5'-hexachlorobiphenyl co-treated with PCB 180] results in decreased expression of SVS4 mRNA (PMID 25510870)
- [2,4,4'-trichlorobiphenyl co-treated with 2,5,2',5'-tetrachlorobiphenyl co-treated with 2,4,5,2',5'-pentachlorobiphenyl co-treated with 2,2',3',4,4',5-hexachlorobiphenyl co-treated with 2,4,5,2',4',5'-hexachlorobiphenyl co-treated with PCB 180] results in decreased expression of SYCP1-PS1 mRNA (PMID 25510870)
- [2,4,4'-trichlorobiphenyl co-treated with 2,5,2',5'-tetrachlorobiphenyl co-treated with 2,4,5,2',5'-pentachlorobiphenyl co-treated with 2,2',3',4,4',5-hexachlorobiphenyl co-treated with 2,4,5,2',4',5'-hexachlorobiphenyl co-treated with PCB 180] results in increased expression of SYNE2 mRNA (PMID 25510870)
- [2,4,4'-trichlorobiphenyl co-treated with 2,5,2',5'-tetrachlorobiphenyl co-treated with 2,4,5,2',5'-pentachlorobiphenyl co-treated with 2,2',3',4,4',5-hexachlorobiphenyl co-treated with 2,4,5,2',4',5'-hexachlorobiphenyl co-treated with PCB 180] results in increased expression of SYT10 mRNA (PMID 25510870)
- [2,4,4'-trichlorobiphenyl co-treated with 2,5,2',5'-tetrachlorobiphenyl co-treated with 2,4,5,2',5'-pentachlorobiphenyl co-treated with 2,2',3',4,4',5-hexachlorobiphenyl co-treated with 2,4,5,2',4',5'-hexachlorobiphenyl co-treated with PCB 180] results in decreased expression of SYT2 mRNA (PMID 25510870)
- [2,4,4'-trichlorobiphenyl co-treated with 2,5,2',5'-tetrachlorobiphenyl co-treated with 2,4,5,2',5'-pentachlorobiphenyl co-treated with 2,2',3',4,4',5-hexachlorobiphenyl co-treated with 2,4,5,2',4',5'-hexachlorobiphenyl co-treated with PCB 180] results in decreased expression of SYTL5 mRNA (PMID 25510870)
- [2,4,4'-trichlorobiphenyl co-treated with 2,5,2',5'-tetrachlorobiphenyl co-treated with 2,4,5,2',5'-pentachlorobiphenyl co-treated with 2,2',3',4,4',5-hexachlorobiphenyl co-treated with 2,4,5,2',4',5'-hexachlorobiphenyl co-treated with PCB 180] results in decreased expression of TAC1 mRNA (PMID 25510870)
- [2,4,4'-trichlorobiphenyl co-treated with 2,5,2',5'-tetrachlorobiphenyl co-treated with 2,4,5,2',5'-pentachlorobiphenyl co-treated with 2,2',3',4,4',5-hexachlorobiphenyl co-treated with 2,4,5,2',4',5'-hexachlorobiphenyl co-treated with PCB 180] results in increased expression of TACC3 mRNA (PMID 25510870)
- [2,4,4'-trichlorobiphenyl co-treated with 2,5,2',5'-tetrachlorobiphenyl co-treated with 2,4,5,2',5'-pentachlorobiphenyl co-treated with 2,2',3',4,4',5-hexachlorobiphenyl co-treated with 2,4,5,2',4',5'-hexachlorobiphenyl co-treated with PCB 180] results in decreased expression of TACSTD2 mRNA (PMID 25510870)
- [2,4,4'-trichlorobiphenyl co-treated with 2,5,2',5'-tetrachlorobiphenyl co-treated with 2,4,5,2',5'-pentachlorobiphenyl co-treated with 2,2',3',4,4',5-hexachlorobiphenyl co-treated with 2,4,5,2',4',5'-hexachlorobiphenyl co-treated with PCB 180] results in increased expression of TANC1 mRNA (PMID 25510870)
- [2,4,4'-trichlorobiphenyl co-treated with 2,5,2',5'-tetrachlorobiphenyl co-treated with 2,4,5,2',5'-pentachlorobiphenyl co-treated with 2,2',3',4,4',5-hexachlorobiphenyl co-treated with 2,4,5,2',4',5'-hexachlorobiphenyl co-treated with PCB 180] results in decreased expression of TAS1R3 mRNA (PMID 25510870)
- [2,4,4'-trichlorobiphenyl co-treated with 2,5,2',5'-tetrachlorobiphenyl co-treated with 2,4,5,2',5'-pentachlorobiphenyl co-treated with 2,2',3',4,4',5-hexachlorobiphenyl co-treated with 2,4,5,2',4',5'-hexachlorobiphenyl co-treated with PCB 180] results in decreased expression of TAS2R119 mRNA (PMID 25510870)
- [2,4,4'-trichlorobiphenyl co-treated with 2,5,2',5'-tetrachlorobiphenyl co-treated with 2,4,5,2',5'-pentachlorobiphenyl co-treated with 2,2',3',4,4',5-hexachlorobiphenyl co-treated with 2,4,5,2',4',5'-hexachlorobiphenyl co-treated with PCB 180] results in decreased expression of TATDN1 mRNA (PMID 25510870)
- [2,4,4'-trichlorobiphenyl co-treated with 2,5,2',5'-tetrachlorobiphenyl co-treated with 2,4,5,2',5'-pentachlorobiphenyl co-treated with 2,2',3',4,4',5-hexachlorobiphenyl co-treated with 2,4,5,2',4',5'-hexachlorobiphenyl co-treated with PCB 180] results in increased expression of TBATA mRNA (PMID 25510870)
- [2,4,4'-trichlorobiphenyl co-treated with 2,5,2',5'-tetrachlorobiphenyl co-treated with 2,4,5,2',5'-pentachlorobiphenyl co-treated with 2,2',3',4,4',5-hexachlorobiphenyl co-treated with 2,4,5,2',4',5'-hexachlorobiphenyl co-treated with PCB 180] results in decreased expression of TBC1D20 mRNA (PMID 25510870)
- [2,4,4'-trichlorobiphenyl co-treated with 2,5,2',5'-tetrachlorobiphenyl co-treated with 2,4,5,2',5'-pentachlorobiphenyl co-treated with 2,2',3',4,4',5-hexachlorobiphenyl co-treated with 2,4,5,2',4',5'-hexachlorobiphenyl co-treated with PCB 180] results in decreased expression of TBC1D21 mRNA (PMID 25510870)
- [2,4,4'-trichlorobiphenyl co-treated with 2,5,2',5'-tetrachlorobiphenyl co-treated with 2,4,5,2',5'-pentachlorobiphenyl co-treated with 2,2',3',4,4',5-hexachlorobiphenyl co-treated with 2,4,5,2',4',5'-hexachlorobiphenyl co-treated with PCB 180] results in decreased expression of TBC1D32 mRNA (PMID 25510870)
- [2,4,4'-trichlorobiphenyl co-treated with 2,5,2',5'-tetrachlorobiphenyl co-treated with 2,4,5,2',5'-pentachlorobiphenyl co-treated with 2,2',3',4,4',5-hexachlorobiphenyl co-treated with 2,4,5,2',4',5'-hexachlorobiphenyl co-treated with PCB 180] results in increased expression of TBC1D4 mRNA (PMID 25510870)
- [2,4,4'-trichlorobiphenyl co-treated with 2,5,2',5'-tetrachlorobiphenyl co-treated with 2,4,5,2',5'-pentachlorobiphenyl co-treated with 2,2',3',4,4',5-hexachlorobiphenyl co-treated with 2,4,5,2',4',5'-hexachlorobiphenyl co-treated with PCB 180] results in increased expression of TBCK mRNA (PMID 25510870)
- [2,4,4'-trichlorobiphenyl co-treated with 2,5,2',5'-tetrachlorobiphenyl co-treated with 2,4,5,2',5'-pentachlorobiphenyl co-treated with 2,2',3',4,4',5-hexachlorobiphenyl co-treated with 2,4,5,2',4',5'-hexachlorobiphenyl co-treated with PCB 180] results in decreased expression of TCERG1L mRNA (PMID 25510870)
- [2,4,4'-trichlorobiphenyl co-treated with 2,5,2',5'-tetrachlorobiphenyl co-treated with 2,4,5,2',5'-pentachlorobiphenyl co-treated with 2,2',3',4,4',5-hexachlorobiphenyl co-treated with 2,4,5,2',4',5'-hexachlorobiphenyl co-treated with PCB 180] results in increased expression of TCHP mRNA (PMID 25510870)
- [2,4,4'-trichlorobiphenyl co-treated with 2,5,2',5'-tetrachlorobiphenyl co-treated with 2,4,5,2',5'-pentachlorobiphenyl co-treated with 2,2',3',4,4',5-hexachlorobiphenyl co-treated with 2,4,5,2',4',5'-hexachlorobiphenyl co-treated with PCB 180] results in increased expression of TCL1B4 mRNA (PMID 25510870)
- [2,4,4'-trichlorobiphenyl co-treated with 2,5,2',5'-tetrachlorobiphenyl co-treated with 2,4,5,2',5'-pentachlorobiphenyl co-treated with 2,2',3',4,4',5-hexachlorobiphenyl co-treated with 2,4,5,2',4',5'-hexachlorobiphenyl co-treated with PCB 180] results in decreased expression of TCRA-V2.6 mRNA (PMID 25510870)
- [2,4,4'-trichlorobiphenyl co-treated with 2,5,2',5'-tetrachlorobiphenyl co-treated with 2,4,5,2',5'-pentachlorobiphenyl co-treated with 2,2',3',4,4',5-hexachlorobiphenyl co-treated with 2,4,5,2',4',5'-hexachlorobiphenyl co-treated with PCB 180] results in decreased expression of TCRB-J mRNA (PMID 25510870)
- [2,4,4'-trichlorobiphenyl co-treated with 2,5,2',5'-tetrachlorobiphenyl co-treated with 2,4,5,2',5'-pentachlorobiphenyl co-treated with 2,2',3',4,4',5-hexachlorobiphenyl co-treated with 2,4,5,2',4',5'-hexachlorobiphenyl co-treated with PCB 180] results in decreased expression of TCSTV3 mRNA (PMID 25510870)
- [2,4,4'-trichlorobiphenyl co-treated with 2,5,2',5'-tetrachlorobiphenyl co-treated with 2,4,5,2',5'-pentachlorobiphenyl co-treated with 2,2',3',4,4',5-hexachlorobiphenyl co-treated with 2,4,5,2',4',5'-hexachlorobiphenyl co-treated with PCB 180] results in increased expression of TDRD6 mRNA (PMID 25510870)
- [2,4,4'-trichlorobiphenyl co-treated with 2,5,2',5'-tetrachlorobiphenyl co-treated with 2,4,5,2',5'-pentachlorobiphenyl co-treated with 2,2',3',4,4',5-hexachlorobiphenyl co-treated with 2,4,5,2',4',5'-hexachlorobiphenyl co-treated with PCB 180] results in increased expression of TEAD2 mRNA (PMID 25510870)
- [2,4,4'-trichlorobiphenyl co-treated with 2,5,2',5'-tetrachlorobiphenyl co-treated with 2,4,5,2',5'-pentachlorobiphenyl co-treated with 2,2',3',4,4',5-hexachlorobiphenyl co-treated with 2,4,5,2',4',5'-hexachlorobiphenyl co-treated with PCB 180] results in decreased expression of TESC mRNA (PMID 25510870)
- [2,4,4'-trichlorobiphenyl co-treated with 2,5,2',5'-tetrachlorobiphenyl co-treated with 2,4,5,2',5'-pentachlorobiphenyl co-treated with 2,2',3',4,4',5-hexachlorobiphenyl co-treated with 2,4,5,2',4',5'-hexachlorobiphenyl co-treated with PCB 180] results in increased expression of TESCL mRNA (PMID 25510870)
- [2,4,4'-trichlorobiphenyl co-treated with 2,5,2',5'-tetrachlorobiphenyl co-treated with 2,4,5,2',5'-pentachlorobiphenyl co-treated with 2,2',3',4,4',5-hexachlorobiphenyl co-treated with 2,4,5,2',4',5'-hexachlorobiphenyl co-treated with PCB 180] results in decreased expression of TESMIN mRNA (PMID 25510870)
- [2,4,4'-trichlorobiphenyl co-treated with 2,5,2',5'-tetrachlorobiphenyl co-treated with 2,4,5,2',5'-pentachlorobiphenyl co-treated with 2,2',3',4,4',5-hexachlorobiphenyl co-treated with 2,4,5,2',4',5'-hexachlorobiphenyl co-treated with PCB 180] results in decreased expression of TEX2 mRNA (PMID 25510870)
- [2,4,4'-trichlorobiphenyl co-treated with 2,5,2',5'-tetrachlorobiphenyl co-treated with 2,4,5,2',5'-pentachlorobiphenyl co-treated with 2,2',3',4,4',5-hexachlorobiphenyl co-treated with 2,4,5,2',4',5'-hexachlorobiphenyl co-treated with PCB 180] results in decreased expression of TEX22 mRNA (PMID 25510870)
- [2,4,4'-trichlorobiphenyl co-treated with 2,5,2',5'-tetrachlorobiphenyl co-treated with 2,4,5,2',5'-pentachlorobiphenyl co-treated with 2,2',3',4,4',5-hexachlorobiphenyl co-treated with 2,4,5,2',4',5'-hexachlorobiphenyl co-treated with PCB 180] results in increased expression of TEX30 mRNA (PMID 25510870)
- [2,4,4'-trichlorobiphenyl co-treated with 2,5,2',5'-tetrachlorobiphenyl co-treated with 2,4,5,2',5'-pentachlorobiphenyl co-treated with 2,2',3',4,4',5-hexachlorobiphenyl co-treated with 2,4,5,2',4',5'-hexachlorobiphenyl co-treated with PCB 180] results in increased expression of TFAP2C mRNA (PMID 25510870)
- [2,4,4'-trichlorobiphenyl co-treated with 2,5,2',5'-tetrachlorobiphenyl co-treated with 2,4,5,2',5'-pentachlorobiphenyl co-treated with 2,2',3',4,4',5-hexachlorobiphenyl co-treated with 2,4,5,2',4',5'-hexachlorobiphenyl co-treated with PCB 180] results in increased expression of TFEC mRNA (PMID 25510870)
- [2,4,4'-trichlorobiphenyl co-treated with 2,5,2',5'-tetrachlorobiphenyl co-treated with 2,4,5,2',5'-pentachlorobiphenyl co-treated with 2,2',3',4,4',5-hexachlorobiphenyl co-treated with 2,4,5,2',4',5'-hexachlorobiphenyl co-treated with PCB 180] results in decreased expression of TFF3 mRNA (PMID 25510870)
- [2,4,4'-trichlorobiphenyl co-treated with 2,5,2',5'-tetrachlorobiphenyl co-treated with 2,4,5,2',5'-pentachlorobiphenyl co-treated with 2,2',3',4,4',5-hexachlorobiphenyl co-treated with 2,4,5,2',4',5'-hexachlorobiphenyl co-treated with PCB 180] results in increased expression of TGFBRAP1 mRNA (PMID 25510870)
- [2,4,4'-trichlorobiphenyl co-treated with 2,5,2',5'-tetrachlorobiphenyl co-treated with 2,4,5,2',5'-pentachlorobiphenyl co-treated with 2,2',3',4,4',5-hexachlorobiphenyl co-treated with 2,4,5,2',4',5'-hexachlorobiphenyl co-treated with PCB 180] results in decreased expression of TGM6 mRNA (PMID 25510870)
- [2,4,4'-trichlorobiphenyl co-treated with 2,5,2',5'-tetrachlorobiphenyl co-treated with 2,4,5,2',5'-pentachlorobiphenyl co-treated with 2,2',3',4,4',5-hexachlorobiphenyl co-treated with 2,4,5,2',4',5'-hexachlorobiphenyl co-treated with PCB 180] results in decreased expression of THEM6 mRNA (PMID 25510870)
- [2,4,4'-trichlorobiphenyl co-treated with 2,5,2',5'-tetrachlorobiphenyl co-treated with 2,4,5,2',5'-pentachlorobiphenyl co-treated with 2,2',3',4,4',5-hexachlorobiphenyl co-treated with 2,4,5,2',4',5'-hexachlorobiphenyl co-treated with PCB 180] results in decreased expression of THNSL2 mRNA (PMID 25510870)
- [2,4,4'-trichlorobiphenyl co-treated with 2,5,2',5'-tetrachlorobiphenyl co-treated with 2,4,5,2',5'-pentachlorobiphenyl co-treated with 2,2',3',4,4',5-hexachlorobiphenyl co-treated with 2,4,5,2',4',5'-hexachlorobiphenyl co-treated with PCB 180] results in increased expression of THPO mRNA (PMID 25510870)
- [2,4,4'-trichlorobiphenyl co-treated with 2,5,2',5'-tetrachlorobiphenyl co-treated with 2,4,5,2',5'-pentachlorobiphenyl co-treated with 2,2',3',4,4',5-hexachlorobiphenyl co-treated with 2,4,5,2',4',5'-hexachlorobiphenyl co-treated with PCB 180] results in decreased expression of THY1 mRNA (PMID 25510870)
- [2,4,4'-trichlorobiphenyl co-treated with 2,5,2',5'-tetrachlorobiphenyl co-treated with 2,4,5,2',5'-pentachlorobiphenyl co-treated with 2,2',3',4,4',5-hexachlorobiphenyl co-treated with 2,4,5,2',4',5'-hexachlorobiphenyl co-treated with PCB 180] results in increased expression of TIA1 mRNA (PMID 25510870)
- [2,4,4'-trichlorobiphenyl co-treated with 2,5,2',5'-tetrachlorobiphenyl co-treated with 2,4,5,2',5'-pentachlorobiphenyl co-treated with 2,2',3',4,4',5-hexachlorobiphenyl co-treated with 2,4,5,2',4',5'-hexachlorobiphenyl co-treated with PCB 180] results in increased expression of TICRR mRNA (PMID 25510870)
- [2,4,4'-trichlorobiphenyl co-treated with 2,5,2',5'-tetrachlorobiphenyl co-treated with 2,4,5,2',5'-pentachlorobiphenyl co-treated with 2,2',3',4,4',5-hexachlorobiphenyl co-treated with 2,4,5,2',4',5'-hexachlorobiphenyl co-treated with PCB 180] results in increased expression of TIE1 mRNA (PMID 25510870)
- [2,4,4'-trichlorobiphenyl co-treated with 2,5,2',5'-tetrachlorobiphenyl co-treated with 2,4,5,2',5'-pentachlorobiphenyl co-treated with 2,2',3',4,4',5-hexachlorobiphenyl co-treated with 2,4,5,2',4',5'-hexachlorobiphenyl co-treated with PCB 180] results in increased expression of TIMELESS mRNA (PMID 25510870)
- [2,4,4'-trichlorobiphenyl co-treated with 2,5,2',5'-tetrachlorobiphenyl co-treated with 2,4,5,2',5'-pentachlorobiphenyl co-treated with 2,2',3',4,4',5-hexachlorobiphenyl co-treated with 2,4,5,2',4',5'-hexachlorobiphenyl co-treated with PCB 180] results in decreased expression of TIMM10B mRNA (PMID 25510870)
- [2,4,4'-trichlorobiphenyl co-treated with 2,5,2',5'-tetrachlorobiphenyl co-treated with 2,4,5,2',5'-pentachlorobiphenyl co-treated with 2,2',3',4,4',5-hexachlorobiphenyl co-treated with 2,4,5,2',4',5'-hexachlorobiphenyl co-treated with PCB 180] results in decreased expression of TIMM8B mRNA (PMID 25510870)
- [2,4,4'-trichlorobiphenyl co-treated with 2,5,2',5'-tetrachlorobiphenyl co-treated with 2,4,5,2',5'-pentachlorobiphenyl co-treated with 2,2',3',4,4',5-hexachlorobiphenyl co-treated with 2,4,5,2',4',5'-hexachlorobiphenyl co-treated with PCB 180] results in decreased expression of TIMMDC1 mRNA (PMID 25510870)
- [2,4,4'-trichlorobiphenyl co-treated with 2,5,2',5'-tetrachlorobiphenyl co-treated with 2,4,5,2',5'-pentachlorobiphenyl co-treated with 2,2',3',4,4',5-hexachlorobiphenyl co-treated with 2,4,5,2',4',5'-hexachlorobiphenyl co-treated with PCB 180] results in decreased expression of TIMP4 mRNA (PMID 25510870)
- [2,4,4'-trichlorobiphenyl co-treated with 2,5,2',5'-tetrachlorobiphenyl co-treated with 2,4,5,2',5'-pentachlorobiphenyl co-treated with 2,2',3',4,4',5-hexachlorobiphenyl co-treated with 2,4,5,2',4',5'-hexachlorobiphenyl co-treated with PCB 180] results in increased expression of TK1 mRNA (PMID 25510870)
- [2,4,4'-trichlorobiphenyl co-treated with 2,5,2',5'-tetrachlorobiphenyl co-treated with 2,4,5,2',5'-pentachlorobiphenyl co-treated with 2,2',3',4,4',5-hexachlorobiphenyl co-treated with 2,4,5,2',4',5'-hexachlorobiphenyl co-treated with PCB 180] results in decreased expression of TLL1 mRNA (PMID 25510870)
- [2,4,4'-trichlorobiphenyl co-treated with 2,5,2',5'-tetrachlorobiphenyl co-treated with 2,4,5,2',5'-pentachlorobiphenyl co-treated with 2,2',3',4,4',5-hexachlorobiphenyl co-treated with 2,4,5,2',4',5'-hexachlorobiphenyl co-treated with PCB 180] results in decreased expression of TLN2 mRNA (PMID 25510870)
- [2,4,4'-trichlorobiphenyl co-treated with 2,5,2',5'-tetrachlorobiphenyl co-treated with 2,4,5,2',5'-pentachlorobiphenyl co-treated with 2,2',3',4,4',5-hexachlorobiphenyl co-treated with 2,4,5,2',4',5'-hexachlorobiphenyl co-treated with PCB 180] results in decreased expression of TLR11 mRNA (PMID 25510870)
- [2,4,5,2',4',5'-hexachlorobiphenyl co-treated with PCB 180 co-treated with 2,4,5,2',5'-pentachlorobiphenyl] inhibits the reaction [Lipopolysaccharides results in increased expression of TLR4 mRNA] (PMID 26141388)
- [2,4,5,2',5'-pentachlorobiphenyl co-treated with PCB 180] inhibits the reaction [Lipopolysaccharides results in increased expression of TLR4 mRNA] (PMID 26141388)
- 2,4,5,2',5'-pentachlorobiphenyl inhibits the reaction [Lipopolysaccharides results in increased expression of TLR4 mRNA] (PMID 26141388)
- [2,4,4'-trichlorobiphenyl co-treated with 2,5,2',5'-tetrachlorobiphenyl co-treated with 2,4,5,2',5'-pentachlorobiphenyl co-treated with 2,2',3',4,4',5-hexachlorobiphenyl co-treated with 2,4,5,2',4',5'-hexachlorobiphenyl co-treated with PCB 180] results in decreased expression of TM4SF20 mRNA (PMID 25510870)
- [2,4,4'-trichlorobiphenyl co-treated with 2,5,2',5'-tetrachlorobiphenyl co-treated with 2,4,5,2',5'-pentachlorobiphenyl co-treated with 2,2',3',4,4',5-hexachlorobiphenyl co-treated with 2,4,5,2',4',5'-hexachlorobiphenyl co-treated with PCB 180] results in decreased expression of TM6SF2 mRNA (PMID 25510870)
- [2,4,4'-trichlorobiphenyl co-treated with 2,5,2',5'-tetrachlorobiphenyl co-treated with 2,4,5,2',5'-pentachlorobiphenyl co-treated with 2,2',3',4,4',5-hexachlorobiphenyl co-treated with 2,4,5,2',4',5'-hexachlorobiphenyl co-treated with PCB 180] results in increased expression of TMED5 mRNA (PMID 25510870)
- [2,4,4'-trichlorobiphenyl co-treated with 2,5,2',5'-tetrachlorobiphenyl co-treated with 2,4,5,2',5'-pentachlorobiphenyl co-treated with 2,2',3',4,4',5-hexachlorobiphenyl co-treated with 2,4,5,2',4',5'-hexachlorobiphenyl co-treated with PCB 180] results in increased expression of TMED9 mRNA (PMID 25510870)
- [2,4,4'-trichlorobiphenyl co-treated with 2,5,2',5'-tetrachlorobiphenyl co-treated with 2,4,5,2',5'-pentachlorobiphenyl co-treated with 2,2',3',4,4',5-hexachlorobiphenyl co-treated with 2,4,5,2',4',5'-hexachlorobiphenyl co-treated with PCB 180] results in decreased expression of TMEM130 mRNA (PMID 25510870)
- [2,4,4'-trichlorobiphenyl co-treated with 2,5,2',5'-tetrachlorobiphenyl co-treated with 2,4,5,2',5'-pentachlorobiphenyl co-treated with 2,2',3',4,4',5-hexachlorobiphenyl co-treated with 2,4,5,2',4',5'-hexachlorobiphenyl co-treated with PCB 180] results in decreased expression of TMEM132E mRNA (PMID 25510870)
- [2,4,4'-trichlorobiphenyl co-treated with 2,5,2',5'-tetrachlorobiphenyl co-treated with 2,4,5,2',5'-pentachlorobiphenyl co-treated with 2,2',3',4,4',5-hexachlorobiphenyl co-treated with 2,4,5,2',4',5'-hexachlorobiphenyl co-treated with PCB 180] results in decreased expression of TMEM160 mRNA (PMID 25510870)
